Organism: Flavobacterium psychrophilum (strain ATCC 49511 / DSM 21280 / CIP 103535 / JIP02/86)

Sub-pathway: malonyl-CoA from acetyl-CoA
Step 1 of 1: Acetyl-coenzyme A carboxylase carboxyl transferase subunit alpha, gene accA (FP0613), UniProt A6GX95, EC 2.1.3.15
  N(6)-carboxybiotinyl-L-lysyl-[protein] + acetyl-CoA = N(6)-biotinyl-L-lysyl-[protein] + malonyl-CoA [RHEA:54728]
  Location: Cytoplasm
  Function: Component of the acetyl coenzyme A carboxylase (ACC) complex. First, biotin carboxylase catalyzes the carboxylation of biotin on its carrier protein (BCCP) and then the CO(2) group is transferred by the carboxyltransferase to acetyl-CoA to form malonyl-CoA.
  Evidence for the pathway: by sequence model
Step 1 of 1: Acetyl-coenzyme A carboxylase carboxyl transferase subunit beta, gene accD (FP0322), UniProt A6GWG2, EC 2.1.3.15
  N(6)-carboxybiotinyl-L-lysyl-[protein] + acetyl-CoA = N(6)-biotinyl-L-lysyl-[protein] + malonyl-CoA [RHEA:54728]
  Location: Cytoplasm
  Evidence for the pathway: by sequence model

Pathway: malonyl-CoA biosynthesis (lipid metabolism) in Flavobacterium psychrophilum (strain ATCC 49511 / DSM 21280 / CIP 103535 / JIP02/86).
